a ganglioside Ac-O-8-GD1a = a ganglioside Ac-O-9-GD1a
Rhea reaction RHEA:79787

Left side:
- a ganglioside Ac-O-8-GD1a [α-N-acetyl-8-O-acetylneuraminosyl-(2→3)-β-D-galactosyl-(1→3)-N-acetyl-β-D-galactosaminyl-(1→4)-[N-acetyl-α-neuraminosyl-(2→3)]-β-D-galactosyl-(1→4)-β-D-glucosyl-(1↔1')-ceramide(2−)]: CHEBI:230538; formula C54H84N4O40R2, charge -2; SMILES [1*][C@@H](O)[C@H](CO[C@@H]1O[C@H](CO)[C@@H](O[C@@H]2O[C@H](CO)[C@H](O[C@@H]3O[C@H](CO)[C@H](O)[C@H](O[C@@H]4O[C@H](CO)[C@H](O)[C@H](O[C@]5(C(=O)[O-])C[C@H](O)[C@@H](NC(C)=O)[C@H]([C@H](O)[C@@H](CO)OC(C)=O)O5)[C@H]4O)[C@H]3NC(C)=O)[C@H](O[C@]3(C(=O)[O-])C[C@H](O)[C@@H](NC(C)=O)[C@H]([C@H](O)[C@H](O)CO)O3)[C@H]2O)[C@H](O)[C@H]1O)NC([2*])=O
Right side:
- a ganglioside Ac-O-9-GD1a [α-N-acetyl-9-O-acetylneuraminosyl-(2→3)-β-D-galactosyl-(1→3)-N-acetyl-β-D-galactosaminyl-(1→4)-[N-acetyl-α-neuraminosyl-(2→3)]-β-D-galactosyl-(1→4)-β-D-glucosyl-(1↔1')-ceramide(2−)]: CHEBI:142211; formula C54H84N4O40R2, charge -2; SMILES [1*][C@@H](O)[C@H](CO[C@@H]1O[C@H](CO)[C@@H](O[C@@H]2O[C@H](CO)[C@H](O[C@@H]3O[C@H](CO)[C@H](O)[C@H](O[C@@H]4O[C@H](CO)[C@H](O)[C@H](O[C@]5(C(=O)[O-])C[C@H](O)[C@@H](NC(C)=O)[C@H]([C@H](O)[C@H](O)COC(C)=O)O5)[C@H]4O)[C@H]3NC(C)=O)[C@H](O[C@]3(C(=O)[O-])C[C@H](O)[C@@H](NC(C)=O)[C@H]([C@H](O)[C@H](O)CO)O3)[C@H]2O)[C@H](O)[C@H]1O)NC([2*])=O
Reaction SMILES (left to right): [1*][C@@H](O)[C@H](CO[C@@H]1O[C@H](CO)[C@@H](O[C@@H]2O[C@H](CO)[C@H](O[C@@H]3O[C@H](CO)[C@H](O)[C@H](O[C@@H]4O[C@H](CO)[C@H](O)[C@H](O[C@]5(C(=O)[O-])C[C@H](O)[C@@H](NC(C)=O)[C@]([H])([C@H](O)[C@@H](CO)OC(C)=O)O5)[C@H]4O)[C@H]3NC(C)=O)[C@H](O[C@]3(C(=O)[O-])C[C@H](O)[C@@H](NC(C)=O)[C@]([H])([C@H](O)[C@H](O)CO)O3)[C@H]2O)[C@H](O)[C@H]1O)NC([2*])=O>>[1*][C@@H](O)[C@H](CO[C@@H]1O[C@H](CO)[C@@H](O[C@@H]2O[C@H](CO)[C@H](O[C@@H]3O[C@H](CO)[C@H](O)[C@H](O[C@@H]4O[C@H](CO)[C@H](O)[C@H](O[C@]5(C(=O)[O-])C[C@H](O)[C@@H](NC(C)=O)[C@]([H])([C@H](O)[C@H](O)COC(C)=O)O5)[C@H]4O)[C@H]3NC(C)=O)[C@H](O[C@]3(C(=O)[O-])C[C@H](O)[C@@H](NC(C)=O)[C@]([H])([C@H](O)[C@H](O)CO)O3)[C@H]2O)[C@H](O)[C@H]1O)NC([2*])=O
Status: preliminary, chemically balanced.
Comment: This reaction can occur spontaneously
General form of 1 reaction(s):
- a ganglioside Ac-O-8-GD1a (d18:1(4E)) = a ganglioside Ac-O-9-GD1a (d18:1(4E)) (RHEA:79791)

Literature: PMID:23226505
